Pathway figure: Urea synthesis pathway involving arginine and PRMT-mediated FLT3 arginine methylation
Paper: Targeting pivotal amino acids metabolism for treatment of leukemia. Jiankun Hong, et al. Heliyon. 2024 Dec 15;10(23). PMC11626780, F4
Text mining of the figure suggests these Homo sapiens genes: ASS1, ASL, GLDC, FLT3, KDM4C

Caption: The urea synthesis pathway involving arginine and PRMT-mediated FLT3 arginine methylation. Elevated intracellular arginine levels and PRMT1-mediated FLT3 arginine methylation accelerate the spread and proliferation of leukemia cells. The details are shown in the figure
